Relations of Homo sapiens pyridoxine in Recon X, through Pathway Commons
These relations were computed from reaction records, so a cited paper may support only one of the underlying steps.

pyridoxine is produced from hydrogen peroxide [PMID 6088736, 9601034]; pyridoxal [PMID 6088736, 9601034]; pyridoxine 5'-phosphate(2-) [PMID 6380540, 14522954].
pyridoxine is used to produce hydrogen peroxide [PMID 6088736, 9601034]; pyridoxal [PMID 6088736, 9601034]; pyridoxine 5'-phosphate(2-).